MNXR155590: Diacylglycerol kinase(20:5(5Z,8Z,11Z,14Z,17Z)/18:3(9Z,12Z,15Z))

Reaction: 1,2-Diacyl-sn-glycerol(20:5(5Z,8Z,11Z,14Z,17Z)/18:3(9Z,12Z,15Z)) (MNXM1091571) + ATP (MNXM3) = 1-5,8,11,14,17-eicosapentaenoyl-2-9,12,15-octadecatrienoyl-sn-glycerol-3-phosphate (MNXM1093578) + ADP (MNXM40333)
Not balanced or not checked.
Compounds:
- 1,2-Diacyl-sn-glycerol(20:5(5Z,8Z,11Z,14Z,17Z)/18:3(9Z,12Z,15Z)) (MNXM1091571; biggM:12dgr205n3183n3)
- ATP (MNXM3; chebi:30616), C10H12N5O13P3, charge -4, SMILES NC1=NC=NC2=C1N=CN2[C@@H]1O[C@H](COP(=O)([O-])OP(=O)([O-])OP(=O)([O-])[O-])[C@@H](O)[C@H]1O
- 1-5,8,11,14,17-eicosapentaenoyl-2-9,12,15-octadecatrienoyl-sn-glycerol-3-phosphate (MNXM1093578; biggM:pa205n3183n3)
- ADP (MNXM40333; chebi:456216), C10H12N5O10P2, charge -3, SMILES NC1=NC=NC2=C1N=CN2[C@@H]1O[C@H](COP(=O)([O-])OP(=O)([O-])[O-])[C@@H](O)[C@H]1O

The same reaction in each source database:
- BiGG DAGK_EPA_ALNA_c (Diacylglycerol kinase(20:5(5Z,8Z,11Z,14Z,17Z)/18:3(9Z,12Z,15Z))): ADP C10H12N5O10P2 + H+ + 1-5,8,11,14,17-eicosapentaenoyl-2-9,12,15-octadecatrienoyl-sn-glycerol-3-phosphate = ATP C10H12N5O13P3 + 1,2-Diacyl-sn-glycerol(20:5(5Z,8Z,11Z,14Z,17Z)/18:3(9Z,12Z,15Z))
